Enzyme: BARK1 (G protein-coupled receptor kinase 2)
Species: Homo sapiens
Database: iPTMnet

Substrates (phosphorylation sites) (4):
- SNCA (synuclein alpha): S129 (UniProt); PMID 10617630
- SNCG (synuclein gamma): S124 (UniProt); PMID 10852916
- CCR5 (C-C motif chemokine receptor 5): S336 (UniProt); S337 (UniProt); S342 (UniProt); S349 (UniProt); PMID 10085131
- SNCB (synuclein beta): S118 (UniProt); PMID 10852916
